MNXR165846: galactosylacylglycerol O-acyltransferase

Reaction: a fatty acyl-[ACP] + a 2-acyl-3-O-(beta-D-galactosyl)-sn-glycerol = holo-[ACP] + a 1,2-diacyl-3-O-(beta-D-galactosyl)-sn-glycerol
Not balanced or not checked.
Compounds:
- a fatty acyl-[ACP] (MNXM1090837; rheaG:14125)
- a 2-acyl-3-O-(beta-D-galactosyl)-sn-glycerol (MNXM730719; chebi:18063), C10H17O9*, charge 0, SMILES [*]C(=O)O[C@H](CO)CO[C@@H]1O[C@H](CO)[C@H](O)[C@H](O)[C@H]1O
- holo-[ACP] (MNXM1091285; rheaG:9685)
- a 1,2-diacyl-3-O-(beta-D-galactosyl)-sn-glycerol (MNXM741362; chebi:17615), C11H16O10*2, charge 0, SMILES [*]C(=O)OC[C@H](CO[C@@H]1O[C@H](CO)[C@H](O)[C@H](O)[C@H]1O)OC([*])=O
EC numbers: 2.3.1.141 (galactosylacylglycerol O-acyltransferase)

The same reaction in each source database:
- Rhea 17057: a 2-acyl-3-O-(beta-D-galactosyl)-sn-glycerol + a fatty acyl-[ACP] = a 1,2-diacyl-3-O-(beta-D-galactosyl)-sn-glycerol + holo-[ACP]
